JAM-A–tetraspanin–AvB5 integrin complex regulates contact inhibition of locomotion
A JAM-A–tetraspanin–αvβ5 integrin complex regulates contact inhibition of locomotion. Daniel Kummer, et al. J Cell Biol. 2022 Apr 4;221(4):e202105147. PMC8931538, F9

Model of CIL regulation by JAM-A. Left: In migrating cells, JAM-A is localized at membrane protrusions and is linked to αvβ5 integrin by tetraspanins CD9 and/or CD81. Tyr280-phosphorylated JAM-A recruits Csk which limits but does not completely inhibit the activity of αvβ5 integrin-associated Src. Through an as yet unknown mechanism, JAM-A limits but does not completely inhibit the activity of CD81-associated Rac1. Downstream effectors of the Src–Erk1/2 pathway (paxillin, WRC) and of Rac1 (WRC) remain active and support cell migration by promoting CMA dynamics and protrusive activity. Right: At cell–cell contacts between colliding cells, JAM-A's homophilic activity results in JAM-A clustering, resulting in strong inhibition of Src and Rac1 and their downstream effectors paxillin and the WRC. As a consequence, CMAs are stabilized and protrusive activity is downregulated, preventing migration across collided cells. Components with increased activity after JAM-A depletion are highlighted by red frames. Abbreviations: CMA, cell-matrix adhesions; WRC, Wave regulatory complex.

Automatic matches of the figure's words to Homo sapiens gene names (unchecked): CD9, CD81, CSK, RAC1, SRC, SRA1, ABI1
Automatic matches of the figure's words to Mus musculus gene names (unchecked): Cd9, Cd81, Csk, Rac1, Src, cma, Sra1, Abi1
